Candidate Homo sapiens genes, from OCR of the figure and alias matching: ULK1, MTOR, ATG12, ATG7, ATG10, ATG5, ATG3
Candidate Mus musculus genes, from OCR of the figure and alias matching: Ulk1, Mtor, Atg12, Atg7, Atg10, Atg5, Atg3

Caption: Schematic diagram of autophagy process. (A) Current model of the cellular events involved in autophagic pathway, include membrane nucleation, elongation and completion of autophagosome, and maturation of autolysosome. In response to nutrient starvation, the mammalian target of rapamycin (mTOR) complex dissociates from the unc-51 like-kinase 1 or 2 (ULK1 or ULK2) complex, leading to dephosphorylation, activation, and translocation of ULK1/2 complex to ER. Then the ER-localized ULK1/2 complex activates the class III phosphatidylinositol-3-OH kinase (class III-PI3K) complex, leading to generation of PtdIn(3)P which recruits double-FYVE-containing protein 1 (DFCP1) and WD-repeat domain PtdIns(3)P-interacting (WIPI) proteins onto the isolation membrane of ER, also called omegasome. Two ubiquitin-like conjugation systems including ATG12-ATG5-ATG16L and ATG4-ATG3-LC3II pathways are coordinated with the elongation and enclosure of autophagosome. Finally, the autophagosome fuses with lysosome, and the sequestrated materials are degraded in the autolysosome. (B) Ubiquitin-like conjugation cascades of ATG12-ATG5-ATG16L and ATG4-ATG3-LC3II. Upper panel: ATG12 is first activated by ATG7 (E1-like enzyme) through the formation of thioester bonding between the C-terminal glycine of ATG12 and the active site cysteine residue of ATG7 in an ATP hydrolysis-dependent manner. Then the activated ATG12 is transferred to ATG10 (E2-like enzyme) via a thioesterification reaction, and finally forms a conjugate with ATG5. The ATG5-ATG12 conjugate interacts with ATG16 to form an ATG5-ATG12-ATG16 complex. Bottom panel: LC3 is processed by the cysteine protease ATG4, resulting in exposure of the C-terminal glycine of LC3. The exposed glycine of LC3 is activated by ATG7 (E1-like enzyme), transferred to ATG3 (E2-like enzyme), and then covalently linked to phosphatidylethanolamine (PE) to form the lipidated form of LC3, i.e., LC3-II. The ATG12-ATG5-ATG16L is present on the outer membrane, and LC3II is present on both the inner and outer membranes of autophagosome.
Paper: Hepatitis C Virus and Cellular Stress Response: Implications to Molecular Pathogenesis of Liver Diseases. Po-Yuan Ke, et al. Viruses. 2012 Oct;4(10):2251-2290. PMC3497051, F4
Pathway figure: Autophagy process
